Curated chemical-gene interactions, Comparative Toxicogenomics Database
Organism: Mus musculus

Interactions in context:
- [2-(4-morpholinyl)-8-phenyl-4H-1-benzopyran-4-one co-treated with the compound] inhibits the reaction [lipopolysaccharide, Escherichia coli O111 B4 results in increased phosphorylation of AKT1 protein] (PMID 38729284)
- the compound inhibits the reaction [lipopolysaccharide, Escherichia coli O111 B4 results in increased phosphorylation of AKT1 protein] (PMID 38729284)
- the compound inhibits the reaction [amyloid beta-protein (25-35) results in increased expression of BAX protein] (PMID 30769029)
- the compound inhibits the reaction [lipopolysaccharide, Escherichia coli O111 B4 results in increased expression of BAX mRNA] (PMID 38729284)
- the compound inhibits the reaction [lipopolysaccharide, Escherichia coli O111 B4 results in increased expression of BAX protein] (PMID 38729284)
- Rimonabant inhibits the reaction [the compound inhibits the reaction [amyloid beta-protein (25-35) results in increased expression of BAX protein]] (PMID 30769029)
- the compound inhibits the reaction [amyloid beta-protein (25-35) results in decreased expression of BCL2 protein] (PMID 30769029)
- the compound inhibits the reaction [lipopolysaccharide, Escherichia coli O111 B4 results in decreased expression of BCL2 protein] (PMID 38729284)
- Rimonabant inhibits the reaction [the compound inhibits the reaction [amyloid beta-protein (25-35) results in decreased expression of BCL2 protein]] (PMID 30769029)
- [the compound co-treated with 2-(4-morpholinyl)-8-phenyl-4H-1-benzopyran-4-one] inhibits the reaction [lipopolysaccharide, Escherichia coli O111 B4 results in decreased expression of BECN1 protein] (PMID 38729284)
- the compound inhibits the reaction [lipopolysaccharide, Escherichia coli O111 B4 results in decreased expression of BECN1 protein] (PMID 38729284)
- the compound inhibits the reaction [amyloid beta-protein (25-35) results in increased cleavage of CASP3 protein] (PMID 30769029)
- the compound inhibits the reaction [lipopolysaccharide, Escherichia coli O111 B4 results in increased expression of CASP3 mRNA] (PMID 38729284)
- the compound inhibits the reaction [lipopolysaccharide, Escherichia coli O111 B4 results in increased expression of CASP3 protein] (PMID 38729284)
- Rimonabant inhibits the reaction [the compound inhibits the reaction [amyloid beta-protein (25-35) results in increased cleavage of CASP3 protein]] (PMID 30769029)
- the compound inhibits the reaction [lipopolysaccharide, Escherichia coli O111 B4 results in decreased expression of CAT protein] (PMID 38729284)
- the compound inhibits the reaction [lipopolysaccharide, Escherichia coli O111 B4 results in increased expression of CLDN1 protein] (PMID 38729284)
- the compound inhibits the reaction [lipopolysaccharide, Escherichia coli O111 B4 results in decreased expression of CLDN3 protein] (PMID 38729284)
- the compound inhibits the reaction [lipopolysaccharide, Escherichia coli O111 B4 results in decreased expression of HMOX1 protein] (PMID 38729284)
- [the compound co-treated with 2-(4-morpholinyl)-8-phenyl-4H-1-benzopyran-4-one] inhibits the reaction [lipopolysaccharide, Escherichia coli O111 B4 results in increased expression of IL1B protein] (PMID 38729284)
- the compound inhibits the reaction [lipopolysaccharide, Escherichia coli O111 B4 results in increased expression of IL1B mRNA] (PMID 38729284)
- the compound inhibits the reaction [lipopolysaccharide, Escherichia coli O111 B4 results in increased expression of IL1B protein] (PMID 38729284)
- [the compound co-treated with 2-(4-morpholinyl)-8-phenyl-4H-1-benzopyran-4-one] inhibits the reaction [lipopolysaccharide, Escherichia coli O111 B4 results in increased expression of IL6 protein] (PMID 38729284)
- the compound inhibits the reaction [lipopolysaccharide, Escherichia coli O111 B4 results in increased expression of IL6 mRNA] (PMID 38729284)
- the compound inhibits the reaction [lipopolysaccharide, Escherichia coli O111 B4 results in increased expression of IL6 protein] (PMID 38729284)
- the compound inhibits the reaction [lipopolysaccharide, Escherichia coli O111 B4 results in increased expression of KEAP1 mRNA] (PMID 38729284)
- the compound inhibits the reaction [lipopolysaccharide, Escherichia coli O111 B4 results in increased expression of KEAP1 protein] (PMID 38729284)
- [2-(4-morpholinyl)-8-phenyl-4H-1-benzopyran-4-one co-treated with the compound] inhibits the reaction [lipopolysaccharide, Escherichia coli O111 B4 results in decreased expression of MAP1LC3B protein] (PMID 38729284)
- the compound inhibits the reaction [lipopolysaccharide, Escherichia coli O111 B4 results in decreased expression of and results in decreased lipidation of MAP1LC3B protein] (PMID 38729284)
- the compound inhibits the reaction [lipopolysaccharide, Escherichia coli O111 B4 results in decreased expression of MAP1LC3B mRNA] (PMID 38729284)
- the compound inhibits the reaction [amyloid beta-protein (25-35) results in increased expression of MGLL protein] (PMID 30769029)
- the compound inhibits the reaction [lipopolysaccharide, Escherichia coli O111 B4 results in increased expression of MPO protein] (PMID 38729284)
- [2-(4-morpholinyl)-8-phenyl-4H-1-benzopyran-4-one co-treated with the compound] inhibits the reaction [lipopolysaccharide, Escherichia coli O111 B4 results in increased phosphorylation of MTOR protein] (PMID 38729284)
- the compound inhibits the reaction [lipopolysaccharide, Escherichia coli O111 B4 results in increased phosphorylation of MTOR protein] (PMID 38729284)
- the compound inhibits the reaction [lipopolysaccharide, Escherichia coli O111 B4 results in decreased expression of NFE2L2 mRNA] (PMID 38729284)
- the compound inhibits the reaction [lipopolysaccharide, Escherichia coli O111 B4 results in decreased expression of NFE2L2 protein] (PMID 38729284)
- the compound inhibits the reaction [lipopolysaccharide, Escherichia coli O111 B4 results in decreased expression of NQO1 protein] (PMID 38729284)
- the compound inhibits the reaction [lipopolysaccharide, Escherichia coli O111 B4 results in decreased expression of OCLN protein] (PMID 38729284)
- [2-(4-morpholinyl)-8-phenyl-4H-1-benzopyran-4-one co-treated with the compound] inhibits the reaction [lipopolysaccharide, Escherichia coli O111 B4 results in increased phosphorylation of PIK3CB protein] (PMID 38729284)
- the compound inhibits the reaction [lipopolysaccharide, Escherichia coli O111 B4 results in increased phosphorylation of PIK3CB protein] (PMID 38729284)
- the compound inhibits the reaction [amyloid beta-protein (25-35) results in increased expression of PTGS2 protein] (PMID 30769029)
- Rimonabant inhibits the reaction [the compound inhibits the reaction [amyloid beta-protein (25-35) results in increased expression of PTGS2 protein]] (PMID 30769029)
- [the compound co-treated with 2-(4-morpholinyl)-8-phenyl-4H-1-benzopyran-4-one] inhibits the reaction [lipopolysaccharide, Escherichia coli O111 B4 results in decreased expression of SOD2 protein] (PMID 38729284)
- the compound inhibits the reaction [lipopolysaccharide, Escherichia coli O111 B4 results in decreased expression of SOD2 mRNA] (PMID 38729284)
- the compound inhibits the reaction [lipopolysaccharide, Escherichia coli O111 B4 results in decreased expression of SOD2 protein] (PMID 38729284)
- [the compound co-treated with 2-(4-morpholinyl)-8-phenyl-4H-1-benzopyran-4-one] inhibits the reaction [lipopolysaccharide, Escherichia coli O111 B4 results in increased expression of SQSTM1 protein] (PMID 38729284)
- the compound inhibits the reaction [lipopolysaccharide, Escherichia coli O111 B4 results in increased expression of SQSTM1 mRNA] (PMID 38729284)
- the compound inhibits the reaction [lipopolysaccharide, Escherichia coli O111 B4 results in increased expression of SQSTM1 protein] (PMID 38729284)
- [the compound co-treated with 2-(4-morpholinyl)-8-phenyl-4H-1-benzopyran-4-one] inhibits the reaction [lipopolysaccharide, Escherichia coli O111 B4 results in increased expression of TNF protein] (PMID 38729284)
- the compound inhibits the reaction [amyloid beta-protein (25-35) results in increased expression of TNF protein] (PMID 30769029)
- the compound inhibits the reaction [lipopolysaccharide, Escherichia coli O111 B4 results in increased expression of TNF mRNA] (PMID 38729284)
- the compound inhibits the reaction [lipopolysaccharide, Escherichia coli O111 B4 results in increased expression of TNF protein] (PMID 38729284)
- Rimonabant inhibits the reaction [the compound inhibits the reaction [amyloid beta-protein (25-35) results in increased expression of TNF protein]] (PMID 30769029)

Effects on cell and tissue processes:
- the compound affects the reaction [lipopolysaccharide, Escherichia coli O111 B4 affects detection of symbiotic bacterium], in Intestines (PMID 38729284)
- the compound inhibits the reaction [[lipopolysaccharide, Escherichia coli O111 B4 affects establishment of localization in cell] which affects the localization of FITC-albumin], in Mammary Glands, Animal (PMID 38729284)
- the compound inhibits the reaction [lipopolysaccharide, Escherichia coli O111 B4 results in increased leukocyte migration involved in inflammatory response], in Mammary Glands, Animal (PMID 38729284)
- the compound promotes the reaction [2-(4-morpholinyl)-8-phenyl-4H-1-benzopyran-4-one inhibits the reaction [lipopolysaccharide, Escherichia coli O111 B4 results in increased leukocyte migration involved in inflammatory response]], in Mammary Glands, Animal (PMID 38729284)
- the compound inhibits the reaction [[lipopolysaccharide, Escherichia coli O111 B4 results in increased lipid oxidation] which results in increased abundance of Malondialdehyde], in Mammary Glands, Animal (PMID 38729284)
- the compound inhibits the reaction [amyloid beta-protein (25-35) results in decreased long-term synaptic potentiation], in Brain (PMID 30769029)
- Rimonabant inhibits the reaction [the compound inhibits the reaction [amyloid beta-protein (25-35) results in decreased long-term synaptic potentiation]], in Brain (PMID 30769029)
- the compound inhibits the reaction [[amyloid beta-protein (25-35) affects prostaglandin metabolic process] which results in increased abundance of Dinoprostone], in Brain (PMID 30769029)
- Rimonabant inhibits the reaction [the compound inhibits the reaction [[amyloid beta-protein (25-35) affects prostaglandin metabolic process] which results in increased abundance of Dinoprostone]], in Brain (PMID 30769029)

Compound: forsythiaside (MeSH C058049)
